Reaction catalysed:
- tRNA(Cys) + L-cysteine + ATP = L-cysteinyl-tRNA(Cys) + AMP + diphosphate
Rhea reactions: tRNA(Cys) + L-cysteine + ATP = L-cysteinyl-tRNA(Cys) + AMP + diphosphate (RHEA:17773)
Cofactors recorded on its proteins: Zn(2+) (738)

Swiss-Prot proteins (740 in 729 organisms):
- Acanthamoeba polyphaga mimivirus (APMV): CARS (Q5UP36)
- Acetivibrio thermocellus (strain ATCC 27405 / DSM 1237 / JCM 9322 / NBRC 103400 / NCIMB 10682 / NRRL B-4536 / VPI 7372) (Clostridium thermocellum): cysS (A3DH43)
- Acholeplasma laidlawii (strain PG-8A): cysS (A9NEI9)
- Acidiphilium cryptum (strain JF-5): cysS (A5FYD2)
- Acidothermus cellulolyticus (strain ATCC 43068 / DSM 8971 / 11B): cysS (A0LQZ8)
- Acidovorax ebreus (strain TPSY) (Diaphorobacter sp. (strain TPSY)): cysS (B9MAU5)
- Acidovorax sp. (strain JS42): cysS (A1W6E1)
- Acinetobacter baumannii (strain AB0057): cysS (B7IBU3)
- Acinetobacter baumannii (strain AB307-0294): cysS (B7GWA1)
- Acinetobacter baumannii (strain ACICU): cysS (B2HX34)
- Acinetobacter baumannii (strain ATCC 17978 / DSM 105126 / CIP 53.77 / LMG 1025 / NCDC KC755 / 5377): cysS (A3M419)
- Acinetobacter baumannii (strain AYE): cysS (B0VAU1)
- Acinetobacter baumannii (strain SDF): cysS (B0VS71)
- Acinetobacter baylyi (strain ATCC 33305 / BD413 / ADP1): cysS (Q6FC71)
- Actinobacillus pleuropneumoniae serotype 3 (strain JL03): cysS (B0BPJ8)
- Actinobacillus pleuropneumoniae serotype 5b (strain L20): cysS (A3N0S3)
- Actinobacillus pleuropneumoniae serotype 7 (strain AP76): cysS (B3GXR0)
- Actinobacillus succinogenes (strain ATCC 55618 / DSM 22257 / CCUG 43843 / 130Z): cysS (A6VQ79)
- Aeropyrum pernix (strain ATCC 700893 / DSM 11879 / JCM 9820 / NBRC 100138 / K1): cysS (Q9YBK6)
- Afipia carboxidovorans (strain ATCC 49405 / DSM 1227 / KCTC 32145 / OM5) (Oligotropha carboxidovorans): cysS (B6JHT8)
- Agrobacterium fabrum (strain C58 / ATCC 33970) (Agrobacterium tumefaciens (strain C58)): cysS (Q8UGG4)
- Albidiferax ferrireducens (strain ATCC BAA-621 / DSM 15236 / T118) (Rhodoferax ferrireducens): cysS (Q21YS0)
- Alcanivorax borkumensis (strain ATCC 700651 / DSM 11573 / NCIMB 13689 / SK2): cysS (Q0VML5)
- Aliarcobacter butzleri (strain RM4018) (Arcobacter butzleri): cysS (A8ERE6)
- Aliivibrio fischeri (strain ATCC 700601 / ES114) (Vibrio fischeri): cysS (Q5E4F1)
- Aliivibrio salmonicida (strain LFI1238) (Vibrio salmonicida (strain LFI1238)): cysS (B6EH43)
- Alkalilimnicola ehrlichii (strain ATCC BAA-1101 / DSM 17681 / MLHE-1): cysS (Q0A7N3)
- Alkaliphilus metalliredigens (strain QYMF): cysS (A6TWK5)
- Alkaliphilus oremlandii (strain OhILAs) (Clostridium oremlandii (strain OhILAs)): cysS (A8MLB7)
- Anaeromyxobacter dehalogenans (strain 2CP-C): cysS (Q2IQG7)
- Anaeromyxobacter dehalogenans (strain ATCC BAA-258 / DSM 21875 / 2CP-1): cysS (B8JDH1)
- Anaeromyxobacter sp. (strain Fw109-5): cysS (A7HDA1)
- Anaeromyxobacter sp. (strain K): cysS (B4UGC3)
- Anaplasma marginale (strain St. Maries): cysS (Q5PB14)
- Anaplasma phagocytophilum (strain HZ): cysS (Q2GKF4)
- Anoxybacillus flavithermus (strain DSM 21510 / WK1): cysS (B7GJ46)
- Aquifex aeolicus (strain VF5): cysS (O67163)
- Arabidopsis thaliana (Mouse-ear cress): At3g56300 (Q9LYL3), At5g38830 (B3LFA4), SYCO (F4IPY2)
- Archaeoglobus fulgidus (strain ATCC 49558 / DSM 4304 / JCM 9628 / NBRC 100126 / VC-16): cysS (O29836)
- Aromatoleum aromaticum (strain DSM 19018 / LMG 30748 / EbN1) (Azoarcus sp. (strain EbN1)): cysS (Q5P1H8)
- Arthrobacter sp. (strain FB24): cysS (A0JSV8)
- Aster yellows witches'-broom phytoplasma (strain AYWB): cysS (Q2NIP7)
- Azobacteroides pseudotrichonymphae genomovar. CFP2: cysS (B6YQU1)
- Azorhizobium caulinodans (strain ATCC 43989 / DSM 5975 / JCM 20966 / LMG 6465 / NBRC 14845 / NCIMB 13405 / ORS 571): cysS (A8I4X6)
- Azospirillum brasilense: cysS (O07045)
- Azotobacter vinelandii (strain DJ / ATCC BAA-1303): cysS (C1DHE6)
- Bacillus anthracis: cysS (Q81VV1)
- Bacillus anthracis (strain A0248): cysS (C3P9N5)
- Bacillus anthracis (strain CDC 684 / NRRL 3495): cysS (C3LJ62)
- Bacillus cereus (strain 03BB102): cysS (C1ET19)
- Bacillus cereus (strain AH187): cysS (B7HQS4)
- Bacillus cereus (strain AH820): cysS (B7JK97)
- Bacillus cereus (strain ATCC 10987 / NRS 248): cysS (Q73FB7)
- Bacillus cereus (strain ATCC 14579 / DSM 31 / CCUG 7414 / JCM 2152 / NBRC 15305 / NCIMB 9373 / NCTC 2599 / NRRL B-3711): cysS (Q81J59)
- Bacillus cereus (strain B4264): cysS (B7HJ28)
- Bacillus cereus (strain G9842): cysS (B7ISZ9)
- Bacillus cereus (strain Q1): cysS (B9IZH4)
- Bacillus cereus (strain ZK / E33L): cysS (Q63HB0)
- Bacillus cytotoxicus (strain DSM 22905 / CIP 110041 / 391-98 / NVH 391-98): cysS (A7GK01)
- Bacillus licheniformis (strain ATCC 14580 / DSM 13 / JCM 2505 / CCUG 7422 / NBRC 12200 / NCIMB 9375 / NCTC 10341 / NRRL NRS-1264 / Gibson 46): cysS (Q65PC8)
- Bacillus mycoides (strain KBAB4) (Bacillus weihenstephanensis): cysS (A9VNA2)
- Bacillus pumilus (strain SAFR-032): cysS (A8F962)
- Bacillus subtilis (strain 168): cysS (Q06752)
- Bacillus thuringiensis (strain Al Hakam): cysS (A0R8G1)
- Bacillus thuringiensis subsp. konkukian (strain 97-27): cysS (Q6HPS8)
- Bacillus velezensis (strain DSM 23117 / BGSC 10A6 / LMG 26770 / FZB42) (Bacillus amyloliquefaciens subsp. plantarum): cysS (A7Z0L6)
- Bacteroides fragilis (strain ATCC 25285 / DSM 2151 / CCUG 4856 / JCM 11019 / LMG 10263 / NCTC 9343 / Onslow / VPI 2553 / EN-2): cysS (Q5LIT7)
- Bacteroides fragilis (strain YCH46): cysS (Q64ZY1)
- Bacteroides thetaiotaomicron (strain ATCC 29148 / DSM 2079 / JCM 5827 / CCUG 10774 / NCTC 10582 / VPI-5482 / E50): cysS (Q8A2F4)
- Bartonella bacilliformis (strain ATCC 35685 / KC583 / Herrer 020/F12,63): cysS (A1US43)
- Bartonella henselae (strain ATCC 49882 / DSM 28221 / CCUG 30454 / Houston 1) (Rochalimaea henselae): cysS (Q6G5G9)
- Bartonella quintana (strain Toulouse) (Rochalimaea quintana): cysS (Q6G073)
- Bartonella tribocorum (strain DSM 28219 / CCUG 45778 / CIP 105476 / IBS 506): cysS (A9IRQ9)
- Baumannia cicadellinicola subsp. Homalodisca coagulata: cysS (Q1LTX2)
- Bdellovibrio bacteriovorus (strain ATCC 15356 / DSM 50701 / NCIMB 9529 / HD100): cysS (Q6MKR7)
- Beijerinckia indica subsp. indica (strain ATCC 9039 / DSM 1715 / NCIMB 8712): cysS (B2IEE1)
- Beutenbergia cavernae (strain ATCC BAA-8 / DSM 12333 / CCUG 43141 / JCM 11478 / NBRC 16432 / NCIMB 13614 / HKI 0122): cysS (C5BYT3)
- Bifidobacterium longum (strain NCC 2705): cysS (Q8G7G5)
- Blochmanniella floridana: cysS (Q7VRB4)
- Blochmanniella pennsylvanica (strain BPEN): cysS (Q493A1)
- Bordetella avium (strain 197N): cysS (Q2KX38)
- Bordetella bronchiseptica (strain ATCC BAA-588 / NCTC 13252 / RB50) (Alcaligenes bronchisepticus): cysS (Q7WLL0)
- Bordetella parapertussis (strain 12822 / ATCC BAA-587 / NCTC 13253): cysS (Q7W862)
- Bordetella pertussis (strain Tohama I / ATCC BAA-589 / NCTC 13251): cysS (Q7VX96)
- Borrelia garinii subsp. bavariensis (strain ATCC BAA-2496 / DSM 23469 / PBi) (Borreliella bavariensis): cysS (Q660S3)
- Borrelia hermsii (strain HS1 / DAH): cysS (B2S0U7)
- Borrelia turicatae (strain 91E135): cysS (A1R030)
- Borreliella afzelii (strain PKo) (Borrelia afzelii): cysS (Q0SMQ8)
- Borreliella burgdorferi (strain ATCC 35210 / DSM 4680 / CIP 102532 / B31) (Borrelia burgdorferi): cysS (O51545)
- Borreliella burgdorferi (strain ZS7) (Borrelia burgdorferi): cysS (B7J2G1)
- Bos taurus (Bovine): CARS2 (Q2KIF8)
- Brachyspira hyodysenteriae (strain ATCC 49526 / WA1): cysS (C0R1J9)
- Bradyrhizobium diazoefficiens (strain JCM 10833 / BCRC 13528 / IAM 13628 / NBRC 14792 / USDA 110): cysS (Q89NP8)
- Bradyrhizobium sp. (strain BTAi1 / ATCC BAA-1182): cysS (A5EHE7)
- Brevibacillus brevis (strain 47 / JCM 6285 / NBRC 100599): cysS (C0ZIF7)
- Brucella abortus (strain 2308): cysS (Q2YN22)
- Brucella abortus (strain S19): cysS (B2S4T7)
- Brucella abortus biovar 1 (strain 9-941): cysS (Q57E65)
- Brucella anthropi (strain ATCC 49188 / DSM 6882 / CCUG 24695 / JCM 21032 / LMG 3331 / NBRC 15819 / NCTC 12168 / Alc 37) (Ochrobactrum anthropi): cysS (A6X270)
- Brucella canis (strain ATCC 23365 / NCTC 10854 / RM-666): cysS (A9MA50)
- Brucella melitensis biotype 1 (strain ATCC 23456 / CCUG 17765 / NCTC 10094 / 16M): cysS (Q8YG89)
- Brucella melitensis biotype 2 (strain ATCC 23457): cysS (C0RI19)
- Brucella ovis (strain ATCC 25840 / 63/290 / NCTC 10512): cysS (A5VPL3)
- Brucella suis (strain ATCC 23445 / NCTC 10510): cysS (B0CL02)
- Brucella suis biovar 1 (strain 1330): cysS (Q8G1N5)
- Buchnera aphidicola subsp. Acyrthosiphon pisum (strain 5A): cysS (B8D9R3)
- Buchnera aphidicola subsp. Acyrthosiphon pisum (strain APS) (Acyrthosiphon pisum symbiotic bacterium): cysS (P57558)
- Buchnera aphidicola subsp. Acyrthosiphon pisum (strain Tuc7): cysS (B8D815)
- Buchnera aphidicola subsp. Baizongia pistaciae (strain Bp): cysS (P59421)
- Buchnera aphidicola subsp. Cinara cedri (strain Cc): cysS (Q057D6)
- Buchnera aphidicola subsp. Schizaphis graminum (strain Sg): cysS (P46241)
- Burkholderia ambifaria (strain ATCC BAA-244 / DSM 16087 / CCUG 44356 / LMG 19182 / AMMD) (Burkholderia cepacia (strain AMMD)): cysS (Q0BDV4)
- Burkholderia ambifaria (strain MC40-6): cysS (B1YSM8)
- Burkholderia cenocepacia (strain ATCC BAA-245 / DSM 16553 / LMG 16656 / NCTC 13227 / J2315 / CF5610) (Burkholderia cepacia (strain J2315)): cysS (B4ED73)
- Burkholderia cenocepacia (strain HI2424): cysS (A0K8K2)
- Burkholderia lata (strain ATCC 17760 / DSM 23089 / LMG 22485 / NCIMB 9086 / R18194 / 383): cysS1 (Q39A07), cysS2 (Q39EY8)
- Burkholderia mallei (strain ATCC 23344): cysS (Q62J37)
- Burkholderia mallei (strain NCTC 10229): cysS (A2SAX8)
- Burkholderia mallei (strain NCTC 10247): cysS (A3ML43)
- Burkholderia mallei (strain SAVP1): cysS (A1V5G8)
- Burkholderia multivorans (strain ATCC 17616 / 249): cysS (A9AHN6)
- Burkholderia orbicola (strain AU 1054): cysS (Q1BHP1)
- Burkholderia orbicola (strain MC0-3): cysS (B1JUK8)
- Burkholderia pseudomallei (strain 1106a): cysS (A3NWX8)
- Burkholderia pseudomallei (strain 1710b): cysS (Q3JQT6)
- Burkholderia pseudomallei (strain 668): cysS (A3NB50)
- Burkholderia pseudomallei (strain K96243): cysS (Q63SS8)
- Burkholderia thailandensis (strain ATCC 700388 / DSM 13276 / CCUG 48851 / CIP 106301 / E264): cysS (Q2SX78)
- Burkholderia vietnamiensis (strain G4 / LMG 22486) (Burkholderia cepacia (strain R1808)): cysS (A4JFD0)
- Caldanaerobacter subterraneus subsp. tengcongensis (strain DSM 15242 / JCM 11007 / NBRC 100824 / MB4) (Thermoanaerobacter tengcongensis): cysS (Q8R7T3)
- Caldicellulosiruptor bescii (strain ATCC BAA-1888 / DSM 6725 / KCTC 15123 / Z-1320) (Anaerocellum thermophilum): cysS (B9MMM6)
- Caldicellulosiruptor saccharolyticus (strain ATCC 43494 / DSM 8903 / Tp8T 6331): cysS (A4XHE2)
- Campylobacter concisus (strain 13826): cysS (A7ZDQ1)
- Campylobacter curvus (strain 525.92): cysS (A7GYB4)
- Campylobacter fetus subsp. fetus (strain 82-40): cysS (A0RP30)
- Campylobacter hominis (strain ATCC BAA-381 / DSM 21671 / CCUG 45161 / LMG 19568 / NCTC 13146 / CH001A): cysS (A7I0X6)
- Campylobacter jejuni (strain RM1221): cysS (Q5HUZ0)
- Campylobacter jejuni subsp. doylei (strain ATCC BAA-1458 / RM4099 / 269.97): cysS (A7H447)
- Campylobacter jejuni subsp. jejuni serotype O:2 (strain ATCC 700819 / NCTC 11168): cysS (Q9PPB8)
- Campylobacter jejuni subsp. jejuni serotype O:23/36 (strain 81-176): cysS (A1VZF0)
- Campylobacter jejuni subsp. jejuni serotype O:6 (strain 81116 / NCTC 11828): cysS (A8FLL5)
- Campylobacter lari (strain RM2100 / D67 / ATCC BAA-1060): cysS (B9KFX4)
- Carboxydothermus hydrogenoformans (strain ATCC BAA-161 / DSM 6008 / Z-2901): cysS (Q3A9P1)
- Caulobacter sp. (strain K31): cysS (B0T101)
- Caulobacter vibrioides (strain ATCC 19089 / CIP 103742 / CB 15) (Caulobacter crescentus): cysS (Q9AAY2)
- Caulobacter vibrioides (strain NA1000 / CB15N) (Caulobacter crescentus): cysS (B8GZS3)
- Cereibacter sphaeroides (strain ATCC 17023 / DSM 158 / JCM 6121 / CCUG 31486 / LMG 2827 / NBRC 12203 / NCIMB 8253 / ATH 2.4.1.) (Rhodobacter sphaeroides): cysS (Q3J2V7)
- Cereibacter sphaeroides (strain ATCC 17025 / ATH 2.4.3) (Rhodobacter sphaeroides): cysS (A4WU98)
- Cereibacter sphaeroides (strain ATCC 17029 / ATH 2.4.9) (Rhodobacter sphaeroides): cysS (A3PJH4)
- Cereibacter sphaeroides (strain KD131 / KCTC 12085) (Rhodobacter sphaeroides): cysS (B9KRV8)
- Chelativorans sp. (strain BNC1): cysS (Q11JR3)
- Chlamydia abortus (strain DSM 27085 / S26/3) (Chlamydophila abortus): cysS (Q5L546)
- Chlamydia caviae (strain ATCC VR-813 / DSM 19441 / 03DC25 / GPIC) (Chlamydophila caviae): cysS (Q821U7)
- Chlamydia felis (strain Fe/C-56) (Chlamydophila felis): cysS (Q255U1)
- Chlamydia muridarum (strain MoPn / Nigg): cysS (Q9PLE0)
- Chlamydia pneumoniae (Chlamydophila pneumoniae): cysS (Q9Z6X4)
- Chlamydia trachomatis serovar A (strain ATCC VR-571B / DSM 19440 / HAR-13): cysS (Q3KKR0)
- Chlamydia trachomatis serovar D (strain ATCC VR-885 / DSM 19411 / UW-3/Cx): cysS (O84787)
- Chlorobaculum tepidum (strain ATCC 49652 / DSM 12025 / NBRC 103806 / TLS) (Chlorobium tepidum): cysS (Q8KAK2)
- Chlorobium chlorochromatii (strain CaD3): cysS (Q3APK6)
- Chlorobium luteolum (strain DSM 273 / BCRC 81028 / 2530) (Pelodictyon luteolum): cysS (Q3B6D2)
- Christiangramia forsetii (strain DSM 17595 / CGMCC 1.15422 / KT0803) (Gramella forsetii): cysS (A0M500)
- Chromobacterium violaceum (strain ATCC 12472 / DSM 30191 / JCM 1249 / CCUG 213 / NBRC 12614 / NCIMB 9131 / NCTC 9757 / MK): cysS (Q7NX82)
- Chromohalobacter israelensis (strain ATCC BAA-138 / DSM 3043 / CIP 106854 / NCIMB 13768 / 1H11) (Chromohalobacter salexigens): cysS (Q1QVV6)
- Citrifermentans bemidjiense (strain ATCC BAA-1014 / DSM 16622 / JCM 12645 / Bem) (Geobacter bemidjiensis): cysS (B5EEK6)
- Clavibacter michiganensis subsp. michiganensis (strain NCPPB 382): cysS (A5CTY3)
- Clavibacter sepedonicus (Clavibacter michiganensis subsp. sepedonicus): cysS (B0RAX1)
- Clostridioides difficile (strain 630) (Peptoclostridium difficile): cysS (Q18CD5)
- Clostridium acetobutylicum (strain ATCC 824 / DSM 792 / JCM 1419 / IAM 19013 / LMG 5710 / NBRC 13948 / NRRL B-527 / VKM B-1787 / 2291 / W): cysS (Q97ED6)
- Clostridium beijerinckii (strain ATCC 51743 / NCIMB 8052) (Clostridium acetobutylicum): cysS (A6LPP1)
- Clostridium botulinum (strain 657 / Type Ba4): cysS (C3KVS3)
- Clostridium botulinum (strain ATCC 19397 / Type A): cysS (A7FZ91)
- Clostridium botulinum (strain Alaska E43 / Type E3): cysS (B2UY90)
- Clostridium botulinum (strain Eklund 17B / Type B): cysS (B2TIF6)
- Clostridium botulinum (strain Hall / ATCC 3502 / NCTC 13319 / Type A): cysS (A5I7M8)
- Clostridium botulinum (strain Kyoto / Type A2): cysS (C1FMX3)
- Clostridium botulinum (strain Langeland / NCTC 10281 / Type F): cysS (A7GJ96)
- Clostridium botulinum (strain Loch Maree / Type A3): cysS (B1KTA5)
- Clostridium botulinum (strain Okra / Type B1): cysS (B1IGH6)
- Clostridium kluyveri (strain ATCC 8527 / DSM 555 / NBRC 12016 / NCIMB 10680 / K1): cysS (A5N4M6)
- Clostridium kluyveri (strain NBRC 12016): cysS (B9DY88)
- Clostridium novyi (strain NT): cysS (A0PXS5)
- Clostridium perfringens (strain 13 / Type A): cysS (Q8XHQ5)
- Clostridium perfringens (strain ATCC 13124 / DSM 756 / JCM 1290 / NCIMB 6125 / NCTC 8237 / Type A): cysS (Q0TMM4)
- Clostridium perfringens (strain SM101 / Type A): cysS (Q0SQC1)
- Clostridium tetani (strain Massachusetts / E88): cysS (Q890M4)
- Colwellia psychrerythraea (strain 34H / ATCC BAA-681) (Vibrio psychroerythus): cysS (Q47XL5)
- Corynebacterium diphtheriae (strain ATCC 700971 / NCTC 13129 / Biotype gravis): cysS (Q6NFC3)
- Corynebacterium efficiens (strain DSM 44549 / YS-314 / AJ 12310 / JCM 11189 / NBRC 100395): cysS (Q8FMI8)
- Corynebacterium glutamicum (strain ATCC 13032 / DSM 20300 / JCM 1318 / BCRC 11384 / CCUG 27702 / LMG 3730 / NBRC 12168 / NCIMB 10025 / NRRL B-2784 / 534): cysS (Q8NMD7)
- Corynebacterium glutamicum (strain R): cysS (A4QH41)
- Corynebacterium jeikeium (strain K411): cysS (Q4JXJ2)
- Corynebacterium kroppenstedtii (strain DSM 44385 / JCM 11950 / CIP 105744 / CCUG 35717): cysS (C4LH17)
- Coxiella burnetii (strain Dugway 5J108-111): cysS (A9KBJ2)
- Coxiella burnetii (strain RSA 331 / Henzerling II): cysS (A9N924)
- Coxiella burnetii (strain RSA 493 / Nine Mile phase I): cysS (Q83BL7)
- Cronobacter sakazakii (strain ATCC BAA-894) (Enterobacter sakazakii): cysS (A7MK00)
- Cupriavidus necator (strain ATCC 17699 / DSM 428 / KCTC 22496 / NCIMB 10442 / H16 / Stanier 337) (Ralstonia eutropha): cysS (Q0KCA9)
- Cupriavidus pinatubonensis (strain JMP 134 / LMG 1197) (Cupriavidus necator (strain JMP 134)): cysS (Q473D3)
- Cupriavidus taiwanensis (strain DSM 17343 / BCRC 17206 / CCUG 44338 / CIP 107171 / LMG 19424 / R1) (Ralstonia taiwanensis (strain LMG 19424)): cysS (B3R4D1)
- Cutibacterium acnes (strain DSM 16379 / KPA171202) (Propionibacterium acnes): cysS (Q6AAT0)
- Cyanothece sp. (strain PCC 7425 / ATCC 29141): cysS (B8HQA4)
- Cytophaga hutchinsonii (strain ATCC 33406 / DSM 1761 / CIP 103989 / NBRC 15051 / NCIMB 9469 / D465): cysS (Q11PK9)
- Dechloromonas aromatica (strain RCB): cysS (Q47HK6)
- Dehalococcoides mccartyi (strain ATCC BAA-2100 / JCM 16839 / KCTC 5957 / BAV1): cysS (A5FP90)
- Dehalococcoides mccartyi (strain ATCC BAA-2266 / KCTC 15142 / 195) (Dehalococcoides ethenogenes (strain 195)): cysS (Q3ZAD5)
- Dehalococcoides mccartyi (strain CBDB1): cysS (Q3ZWG4)
- Deinococcus geothermalis (strain DSM 11300 / CIP 105573 / AG-3a): cysS (Q1IXM5)
- Deinococcus radiodurans (strain ATCC 13939 / DSM 20539 / JCM 16871 / CCUG 27074 / LMG 4051 / NBRC 15346 / NCIMB 9279 / VKM B-1422 / R1): cysS (Q9RTT6)
- Delftia acidovorans (strain DSM 14801 / SPH-1): cysS (A9BZ45)
- Desulfitobacterium hafniense (strain DSM 10664 / DCB-2): cysS (B8G1U2)
- Desulfitobacterium hafniense (strain Y51): cysS (Q250Q6)
- Desulforamulus reducens (strain ATCC BAA-1160 / DSM 100696 / MI-1) (Desulfotomaculum reducens): cysS (A4J0Y9)
- Desulforudis audaxviator (strain MP104C): cysS (B1I0T1)
- Desulfotalea psychrophila (strain LSv54 / DSM 12343): cysS (Q6AJ23)
- Desulfovibrio desulfuricans (strain ATCC 27774 / DSM 6949 / MB): cysS (B8J0S2)
- Dichelobacter nodosus (strain VCS1703A): cysS (A5EWG6)
- Dictyoglomus thermophilum (strain ATCC 35947 / DSM 3960 / H-6-12): cysS (B5YAD0)
- Dictyoglomus turgidum (strain DSM 6724 / Z-1310): cysS (B8E391)
- Dictyostelium discoideum (Social amoeba): cysS (Q54KR1), mcysS (Q54ZY3)
- Dinoroseobacter shibae (strain DSM 16493 / NCIMB 14021 / DFL 12): cysS (A8LLR2)
- Drosophila melanogaster (Fruit fly): CysRS (Q7KN90)
- Drosophila pseudoobscura pseudoobscura (Fruit fly): Aats-cys (Q291L4)
- Ectopseudomonas mendocina (strain ymp) (Pseudomonas mendocina): cysS (A4XVG1)
- Edwardsiella ictaluri (strain 93-146): cysS (C5B8V6)
- Ehrlichia canis (strain Jake): cysS (Q3YSF3)
- Ehrlichia chaffeensis (strain ATCC CRL-10679 / Arkansas): cysS (Q2GG67)
- Ehrlichia ruminantium (strain Gardel): cysS (Q5FHI9)
- Ehrlichia ruminantium (strain Welgevonden): cysS (Q5HBK5)
- Ehrlichia sennetsu (strain ATCC VR-367 / Miyayama) (Neorickettsia sennetsu): cysS (Q2GE74)
- Encephalitozoon cuniculi (strain GB-M1) (Microsporidian parasite): ECU08_0490 (Q8SRE0)
- Endomicrobium trichonymphae: cysS (B1GYT2)
- Enterobacter sp. (strain 638): cysS (A4W7I4)
- Enterococcus faecalis (strain ATCC 700802 / V583): cysS (Q839V5)
- Erwinia tasmaniensis (strain DSM 17950 / CFBP 7177 / CIP 109463 / NCPPB 4357 / Et1/99): cysS (B2VBD5)
- Escherichia coli (strain 55989 / EAEC): cysS (B7L7F3)
- Escherichia coli (strain ATCC 8739 / DSM 1576 / NBRC 3972 / NCIMB 8545 / WDCM 00012 / Crooks): cysS (B1IZ75)
- Escherichia coli (strain K12 / DH10B): cysS (B1XGC4)
- Escherichia coli (strain K12 / MC4100 / BW2952): cysS (C4ZUX4)
- Escherichia coli (strain K12): cysS (P21888)
- Escherichia coli (strain SE11): cysS (B6I0H1)
- Escherichia coli (strain SMS-3-5 / SECEC): cysS (B1LKE5)
- Escherichia coli (strain UTI89 / UPEC): cysS (Q1RF08)
- Escherichia coli O127:H6 (strain E2348/69 / EPEC): cysS (B7UKK3)
- Escherichia coli O139:H28 (strain E24377A / ETEC): cysS (A7ZIT5)
- Escherichia coli O157:H7: cysS (Q8XCT9)
- Escherichia coli O157:H7 (strain EC4115 / EHEC): cysS (B5YPP1)
- Escherichia coli O17:K52:H18 (strain UMN026 / ExPEC): cysS (B7N980)
- Escherichia coli O1:K1 / APEC: cysS (A1A8J2)
- Escherichia coli O45:K1 (strain S88 / ExPEC): cysS (B7ME49)
- Escherichia coli O6:H1 (strain CFT073 / ATCC 700928 / UPEC): cysS (Q8FK44)
- Escherichia coli O6:K15:H31 (strain 536 / UPEC): cysS (Q0TKB5)
- Escherichia coli O7:K1 (strain IAI39 / ExPEC): cysS (B7NL20)
- Escherichia coli O8 (strain IAI1): cysS (B7M4M9)
- Escherichia coli O81 (strain ED1a): cysS (B7MRI9)
- Escherichia coli O9:H4 (strain HS): cysS (A7ZXI1)
- Escherichia fergusonii (strain ATCC 35469 / DSM 13698 / CCUG 18766 / IAM 14443 / JCM 21226 / LMG 7866 / NBRC 102419 / NCTC 12128 / CDC 0568-73): cysS (B7LJI4)
- Exiguobacterium artemiae (strain DSM 17290 / CCUG 55495 / CIP 109462 / JCM 13490 / 255-15) (Exiguobacterium sibiricum): cysS (B1YGS9)
- Exiguobacterium sp. (strain ATCC BAA-1283 / AT1b): cysS (C4KZR7)
- Fervidobacterium nodosum (strain ATCC 35602 / DSM 5306 / Rt17-B1): cysS (A7HKV1)
- Finegoldia magna (strain ATCC 29328 / DSM 20472 / WAL 2508) (Peptostreptococcus magnus): cysS (B0S0W3)
- Flavobacterium johnsoniae (strain ATCC 17061 / DSM 2064 / JCM 8514 / BCRC 14874 / CCUG 350202 / NBRC 14942 / NCIMB 11054 / UW101) (Cytophaga johnsonae): cysS (A5FHM5)
- Flavobacterium psychrophilum (strain ATCC 49511 / DSM 21280 / CIP 103535 / JIP02/86): cysS (A6GX80)
- Francisella philomiragia subsp. philomiragia (strain ATCC 25017 / CCUG 19701 / FSC 153 / O#319-036): cysS (B0U0I3)
- Francisella tularensis subsp. holarctica (strain FTNF002-00 / FTA): cysS (A7NE53)
- Francisella tularensis subsp. holarctica (strain LVS): cysS (Q2A1T7)
- Francisella tularensis subsp. holarctica (strain OSU18): cysS (Q0BKI3)
- Francisella tularensis subsp. mediasiatica (strain FSC147): cysS (B2SFH9)
- Francisella tularensis subsp. novicida (strain ATCC 15482 / CCUG 33449 / U112): cysS (A0Q4Q1)
- Francisella tularensis subsp. tularensis (strain FSC 198): cysS (Q14G14)
- Francisella tularensis subsp. tularensis (strain SCHU S4 / Schu 4): cysS (Q5NEL1)
- Francisella tularensis subsp. tularensis (strain WY96-3418): cysS (A4IWF2)
- Frankia casuarinae (strain DSM 45818 / CECT 9043 / HFP020203 / CcI3): cysS (Q2J545)
- Fusobacterium nucleatum subsp. nucleatum (strain ATCC 25586 / DSM 15643 / BCRC 10681 / CIP 101130 / JCM 8532 / KCTC 2640 / LMG 13131 / VPI 4355): cysS (Q8RIK9)
- Gallus gallus (Chicken): CARS1 (Q5F408)
- Geobacillus kaustophilus (strain HTA426): cysS (Q5L429)
- Geobacillus sp. (strain WCH70): cysS (C5D3P6)
- Geobacillus thermodenitrificans (strain NG80-2): cysS (A4IJG8)
- Geobacter metallireducens (strain ATCC 53774 / DSM 7210 / GS-15): cysS (Q39ZL8)
- Geobacter sp. (strain M21): cysS (C6E7P0)
- Geobacter sulfurreducens (strain ATCC 51573 / DSM 12127 / PCA): cysS (Q747A2)
- Geotalea daltonii (strain DSM 22248 / JCM 15807 / FRC-32) (Geobacter daltonii): cysS (B9LZV4)
- Geotalea uraniireducens (strain Rf4) (Geobacter uraniireducens): cysS (A5G949)
- Glaesserella parasuis serovar 5 (strain SH0165) (Haemophilus parasuis): cysS (B8F392)
- Gloeobacter violaceus (strain ATCC 29082 / PCC 7421): cysS (Q7NMB5)
- Gloeothece citriformis (strain PCC 7424) (Cyanothece sp. (strain PCC 7424)): cysS (B7K7T8)
- Gluconobacter oxydans (strain 621H) (Gluconobacter suboxydans): cysS (Q5FQ31)
- Granulibacter bethesdensis (strain ATCC BAA-1260 / CGDNIH1): cysS (Q0BT18)
- Haemophilus ducreyi (strain 35000HP / ATCC 700724): cysS (Q7VMA0)
- Haemophilus influenzae (strain 86-028NP): cysS (Q4QPG7)
- Haemophilus influenzae (strain ATCC 51907 / DSM 11121 / KW20 / Rd): cysS (P43816)
- Haemophilus influenzae (strain PittGG): cysS (A5UFP3)
- Hahella chejuensis (strain KCTC 2396): cysS (Q2SK40)
- Halalkalibacterium halodurans (strain ATCC BAA-125 / DSM 18197 / FERM 7344 / JCM 9153 / C-125) (Bacillus halodurans): cysS (Q9KGF4)
- Haloarcula marismortui (strain ATCC 43049 / DSM 3752 / JCM 8966 / VKM B-1809) (Halobacterium marismortui): cysS (Q5V2M3)
- Halobacterium salinarum (strain ATCC 700922 / JCM 11081 / NRC-1) (Halobacterium halobium): cysS (Q9HQL9)
- Halorhodospira halophila (strain DSM 244 / SL1) (Ectothiorhodospira halophila (strain DSM 244 / SL1)): cysS (A1WT89)
- Hamiltonella defensa subsp. Acyrthosiphon pisum (strain 5AT): cysS (C4K6G8)
- Helicobacter acinonychis (strain Sheeba): cysS (Q17WH3)
- Helicobacter hepaticus (strain ATCC 51449 / 3B1): cysS (Q7VIT7)
- Helicobacter pylori (strain ATCC 700392 / 26695) (Campylobacter pylori): cysS (P41259)
- Helicobacter pylori (strain DSM 105292 / G27): cysS (B5Z7P5)
- Helicobacter pylori (strain HPAG1): cysS (Q1CSY9)
- Helicobacter pylori (strain J99 / ATCC 700824) (Campylobacter pylori J99): cysS (Q9ZKW6)
- Helicobacter pylori (strain P12): cysS (B6JMA7)
- Helicobacter pylori (strain Shi470): cysS (B2UU37)
- Heliobacterium modesticaldum (strain ATCC 51547 / Ice1): cysS (B0TC35)
- Herminiimonas arsenicoxydans: cysS (A4G4M2)
- Histophilus somni (strain 129Pt) (Haemophilus somnus): cysS (Q0I1Q1)
- Histophilus somni (strain 2336) (Haemophilus somnus): cysS (B0UVH6)
- Homo sapiens (Human): CARS1 (P49589), CARS2 (Q9HA77)
- Hydrogenobaculum sp. (strain Y04AAS1): cysS (B4U9I4)
- Hydrogenovibrio crunogenus (strain DSM 25203 / XCL-2) (Thiomicrospira crunogena): cysS (Q31H54)
- Hyphomonas neptunium (strain ATCC 15444): cysS (Q0BXB7)
- Idiomarina loihiensis (strain ATCC BAA-735 / DSM 15497 / L2-TR): cysS (Q5QYP3)
- Ignicoccus hospitalis (strain KIN4/I / DSM 18386 / JCM 14125): cysS (A8AB68)
- Jannaschia sp. (strain CCS1): cysS (Q28QY7)
- Janthinobacterium sp. (strain Marseille) (Minibacterium massiliensis): cysS (A6SZV1)
- Kineococcus radiotolerans (strain ATCC BAA-149 / DSM 14245 / SRS30216): cysS (A6W6G0)
- Klebsiella pneumoniae subsp. pneumoniae (strain ATCC 700721 / MGH 78578): cysS (A6T5R2)
- Klebsiella variicola (strain 342) (Klebsiella pneumoniae): cysS (B5Y0K6)
- Kocuria rhizophila (strain ATCC 9341 / DSM 348 / NBRC 103217 / DC2201): cysS (B2GFS8)
- Koribacter versatilis (strain Ellin345): cysS (Q1IJF8)
- Lachnoclostridium phytofermentans (strain ATCC 700394 / DSM 18823 / ISDg) (Clostridium phytofermentans): cysS (A9KSM5)
- Lachnospira eligens (strain ATCC 27750 / DSM 3376 / VPI C15-48 / C15-B4) (Eubacterium eligens): cysS (C4Z3N5)
- Lacticaseibacillus casei (strain BL23) (Lactobacillus casei): cysS (B3WA35)
- Lacticaseibacillus paracasei (strain ATCC 334 / BCRC 17002 / CCUG 31169 / CIP 107868 / KCTC 3260 / NRRL B-441) (Lactobacillus paracasei): cysS (Q035S0)
- Lactiplantibacillus plantarum (strain ATCC BAA-793 / NCIMB 8826 / WCFS1) (Lactobacillus plantarum): cysS (Q88YX9)
- Lactobacillus acidophilus (strain ATCC 700396 / NCK56 / N2 / NCFM): cysS (Q5FM34)
- Lactobacillus delbrueckii subsp. bulgaricus (strain ATCC 11842 / DSM 20081 / BCRC 10696 / JCM 1002 / NBRC 13953 / NCIMB 11778 / NCTC 12712 / WDCM 00102 / Lb 14): cysS (Q1G8Z0)
- Lactobacillus delbrueckii subsp. bulgaricus (strain ATCC BAA-365 / Lb-18): cysS (Q048S9)
- Lactobacillus gasseri (strain ATCC 33323 / DSM 20243 / BCRC 14619 / CIP 102991 / JCM 1131 / KCTC 3163 / NCIMB 11718 / NCTC 13722 / AM63): cysS (Q045X8)
- Lactobacillus helveticus (strain DPC 4571): cysS (A8YTD3)
- Lactobacillus johnsonii (strain CNCM I-12250 / La1 / NCC 533): cysS (Q74L26)
- Lactococcus lactis subsp. cremoris (strain MG1363): cysS (A2RMS1)
- Lactococcus lactis subsp. cremoris (strain SK11): cysS (Q02WZ9)
- Lactococcus lactis subsp. lactis (strain IL1403) (Streptococcus lactis): cysS (Q9CEJ0)
- Laribacter hongkongensis (strain HLHK9): cysS (C1D7F5)
- Latilactobacillus sakei subsp. sakei (strain 23K) (Lactobacillus sakei subsp. sakei): cysS (Q38UZ6)
- Lawsonia intracellularis (strain PHE/MN1-00): cysS (Q1MQR5)
- Legionella pneumophila (strain Corby): cysS (A5IBG0)
- Legionella pneumophila (strain Lens): cysS (Q5WX29)
- Legionella pneumophila (strain Paris): cysS (Q5X5P9)
- Legionella pneumophila subsp. pneumophila (strain Philadelphia 1 / ATCC 33152 / DSM 7513): cysS (Q5ZVY1)
- Leifsonia xyli subsp. xyli (strain CTCB07): cysS (Q6ADI1)
- Leptospira borgpetersenii serovar Hardjo-bovis (strain JB197): cysS (Q04SB0)
- Leptospira borgpetersenii serovar Hardjo-bovis (strain L550): cysS (Q050D6)
- Leptospira interrogans serogroup Icterohaemorrhagiae serovar Lai (strain 56601): cysS (Q8F525)
- Leptospira interrogans serogroup Icterohaemorrhagiae serovar copenhageni (strain Fiocruz L1-130): cysS (Q72QT1)
- Leuconostoc citreum (strain KM20): cysS (B1MW68)
- Leuconostoc mesenteroides subsp. mesenteroides (strain ATCC 8293 / DSM 20343 / BCRC 11652 / CCM 1803 / JCM 6124 / NCDO 523 / NBRC 100496 / NCIMB 8023 / NCTC 12954 / NRRL B-1118 / 37Y): cysS (Q03ZR0)
- Levilactobacillus brevis (strain ATCC 367 / BCRC 12310 / CIP 105137 / JCM 1170 / LMG 11437 / NCIMB 947 / NCTC 947) (Lactobacillus brevis): cysS (Q03SU6)
- Ligilactobacillus salivarius (strain UCC118) (Lactobacillus salivarius): cysS (Q1WSS5)
- Limosilactobacillus fermentum (strain NBRC 3956 / LMG 18251) (Lactobacillus fermentum): cysS (B2GAB5)
- Limosilactobacillus reuteri (strain DSM 20016) (Lactobacillus reuteri): cysS (A5VI99)
- Limosilactobacillus reuteri subsp. reuteri (strain JCM 1112) (Lactobacillus reuteri): cysS (B2G5S5)

This is EC 6.1.1.16, cysteine--tRNA ligase.
Other names: cysteine translase; cysteinyl-tRNA synthetase
Class: Ligases (EC 6.-.-.-) > Forming carbon-oxygen bonds (EC 6.1.-.-) > Ligases forming aminoacyl-tRNA and related compounds (EC 6.1.1.-) (part 1 of 2)
